Text mining of the figure suggests these Homo sapiens genes: LYN, SRC, ACLY

Caption: (A) Schematic presentation of the ACLY PIP2 binding region and the novel Lyn/Src-dependent tyrosine phosphorylation sites. The three tyrosine phosphorylation sites identified in our study and common in Lyn/Src kinase mediated ACLY phosphorylation are shown, including Y682 (catalytic domain), Y252 (citrate-binding domain) and Y227 (ATP-binding domain). The ACLY peptides which were used in our experiments are shown (peptide-1 in the ATP-binding domain sequence and peptide-2 in the CoA-binding domain sequence). The PIP2 binding motif on ACLY, which was detected using the ACLY peptide-2, is shown. See also for the detailed information about the phosphorylation and binding sites (B) Proposed model for interaction between oncogenic signal transduction pathways and Acetyl-CoA metabolic pathway in transformed cells. PI3K and Src family kinases-mediated pathways are the most frequently activated signaling pathways in cancer. As indicated on the right, we propose that Lyn/Src oncogenic kinase-mediated tyrosine phosphorylation of ACLY () induces its interaction with phospholipids where ACLY directly binds to PI(4,5)P2 and other phospholipids in cancer cells ( and ). These interactions lead to increased ACLY-dependent Acetyl-CoA synthesis (), which may in turn lead to the increase of phospholipid synthesis (including PIP2) (, ) and protein acetylation in cancer cells (F). The basis for a persistent interaction of PIP2/PIP3 with ACLY remains to be defined, but it could result from Lyn/Src-mediated phosphorylation of ACLY () and/or increased Lyn/PI3K-mediated PIP2synthesis (, ) and/or direct oncogene-mediated alteration of PIP2 (; ) in the cell membrane and/or the nuclear compartment of cancer cells. Thus, we propose a Src family tyrosine kinase and PI3K-dependent mechanism whereby oncoproteins hijack a major, Acetyl-CoA-mediated, metabolic pathway fueling synthesis of phospholipids and growth of cancer cells. This paradigm may provide further insight into the striking ability of PI3K and Src kinases to transform various cell types (red color on the right stands for the oncogenic constitutive activation pathways in cancer cells; RTKs on the left in normal cells: Receptor Tyrosine Kinases, the dashed line represents a regulatory temporary stimulation via cytokine/RTK and other receptors in normal cells).
Paper: ACLY is the novel signaling target of PIP2/PIP3 and Lyn in acute myeloid leukemia. Johnvesly Basappa, et al. Heliyon. 2020 May;6(5):e03910. PMC7218026, F6
Pathway figure: Schematic presentation of the ACLY PIP2 binding region and the novel Lyn/Src-dependent tyrosine phosphorylation sites
